Ortholog: hepatoma-derived growth factor
KEGG ortholog K16641
Symbol: HDGF

Functional classification
  KEGG Orthology (KO) > Brite Hierarchies > Protein families: signaling and cellular processes > Glycosaminoglycan binding proteins
  Glycosaminoglycan binding proteins > Heparan sulfate / Heparin > Growth factors/receptors

Genes in model organisms
  Homo sapiens (human): HDGFL1, HDGF
  Mus musculus (house mouse): Hdgf, Hdgfl1
  Rattus norvegicus (rat): Hdgf, Hdgfl1

References
  Dietz F et al. The family of hepatoma-derived growth factor proteins: characterization of a new member HRP-4 and classification of its subfamilies. Biochem J 366:491-500 (2002) doi:10.1042/BJ20011811
  Yang J and Everett AD. Hepatoma-derived growth factor binds DNA through the N-terminal PWWP domain. BMC Mol Biol 8:101 (2007) doi:10.1186/1471-2199-8-101
